Organism: Escherichia coli
Category: Metabolite Pathway / Metabolic

Summary:
The sulfur metabolism pathway starts in three possible ways. The first is the uptake of sulfate through an active transport reaction via a sulfate transport system containing an ATP-binding protein which hydrolyses ATP. Sulfate is converted by the sulfate adenylyltransferase enzymatic complex to adenosine phosphosulfate through the addition of adenine from a molecule of ATP, along with one phosphate group. Adenosine phosphosulfate is further converted to phoaphoadenosine phosphosulfate through an ATP hydrolysis and dehydrogenation reaction by the adenylyl-sulfate kinase. Phoaphoadenosine phosphosulfate is finally dehydrogenated and converted to sulfite by phosphoadenosine phosphosulfate reductase. This reaction requires magnesium, and adenosine 3',5'-diphosphate is the bi-product. A thioredoxin is also oxidized. Sulfite can also be produced from the dehydrogenation of cyanide along with the conversion of thiosulfate to thiocyanate by the thiosulfate sulfurtransferase enzymatic complex. Sulfite next undergoes a series of reactions that lead to the production of pyruvic acid, which is a precursor for pathways such as gluconeogenesis. The first reaction in this series is the conversion of sulfite to hydrogen sulfide through hygrogenation and the deoxygenation of sulfite to form a water molecule. The reaction is catalyzed by the sulfite reductase [NADPH] flavoprotein alpha and beta components. Siroheme, 4Fe-4S, flavin mononucleotide, and FAD function as cofactors or prosthetic groups. Hydrogen sulfide next undergoes dehydrogenation in a reversible reaction to form L-Cysteine and acetic acid, via the cysteine synthase complex and the coenzyme pyridoxal 5'-phosphate. L-Cysteine is dehydrogenated and converted to 2-aminoacrylic acid (a bronsted acid) and hydrogen sulfide(which may be reused) by a larger enzymatic complex composed of cysteine synthase A/B, protein malY, cystathionine-β-lyase, and tryptophanase, along with the coenzyme pyridoxal 5'-phosphate. 2-aminoacrylic acid isomerizes to 2-iminopropanoate, which along with a water molecule and a hydrogen ion is lastly converted to pyruvic acid and ammonium in a spontaneous fashion. The second possible initial starting point for sulfur metabolism is the import of taurine(an alternate sulfur source) into the cytoplasm via the taurine ABC transporter complex. Taurine, oxoglutaric acid, and oxygen are converted to sulfite by the alpha-ketoglutarate-dependent taurine dioxygenase. Carbon dioxide, succinic acid, and aminoacetaldehyde are bi-products of this reaction. Sulfite next enters pyruvic acid synthesis as already described. The third variant of sulfur metabolism starts with the import of an alkyl sulfate, in this case 1-butanesulfonate, into the cytoplasm via an aliphatic sulfonate ABC transporter complex which hydrolyses ATP. 1-butanesulfonate is dehydrogenated and along with oxygen is converted to sulfite and betaine aldehyde by the FMNH2-dependent alkanesulfonate monooxygenase enzyme. Water and flavin mononucleotide(which is used in a subsequent reaction as a prosthetic group) are also produced. Sulfite is next converted to pyruvic acid by the process already described.

Steps:
1. Transport: Taurine [Periplasmic Space] => Taurine [Cytosol]; transporter: taurine ABC transporter (tauA, tauB, tauC)
2. Taurine + Oxoglutaric acid + Oxygen => Succinic acid + Sulfite + Hydrogen Ion + Carbon dioxide + Aminoacetaldehyde; enzyme: Alpha-ketoglutarate-dependent taurine dioxygenase (tauD); EC 1.14.11.17
3. Sulfite + 5 Hydrogen Ion + 3 NADPH => 3 Water + Hydrogen sulfide + NADP; enzyme: sulfite reductase (cysI, cysJ); EC 1.8.1.2
4. Hydrogen sulfide + O-Acetylserine <=> Hydrogen Ion + L-Cysteine + Acetic acid; enzyme: O-acetylserine sulfhydrylase A (cysK), cysteine synthase B (cysM); EC 2.5.1.47
5. L-Cysteine => Hydrogen sulfide + Hydrogen Ion + 2-Aminoacrylic acid; enzyme: O-acetylserine sulfhydrylase A (cysK), cystathionine-β-lyase / L-cysteine desulfhydrase (metC), bifunctional β-cystathionase, PLP-dependent and regulator of maltose regulon (malY), cysteine synthase B (cysM), tryptophanase / L-cysteine desulfhydrase (tnaA)
6. 2-Aminoacrylic acid => 2-iminopropanoate; spontaneous
7. Water + 2-iminopropanoate + Hydrogen Ion => Ammonium + Pyruvic acid; spontaneous
8. Adenosine triphosphate [Cytosol] + Water [Cytosol] + 1-butanesulfonate [Periplasmic Space] => Adenosine diphosphate [Cytosol] + Phosphate [Cytosol] + Hydrogen Ion [Cytosol] + 1-butanesulfonate [Cytosol]; enzyme: aliphatic sulfonate ABC transporter (ssuB, ssuC, ssuA) in Inner Membrane
9. FMNH2 + Oxygen + 1-butanesulfonate => Sulfite + Water + Hydrogen Ion + Flavin Mononucleotide + Betaine aldehyde; enzyme: alkanesulfonate monooxygenase, FMNH2-dependent (ssuD); EC 1.14.14.5
10. Adenosine triphosphate [Cytosol] + Water [Cytosol] + Sulfate [Periplasmic Space] => Adenosine diphosphate [Cytosol] + Phosphate [Cytosol] + Hydrogen Ion [Cytosol] + Sulfate [Cytosol]; enzyme: sulfate / thiosulfate / selenate / selenite ABC transporter CysAUWSbp (cysU, sbp, cysA, cysW) in Inner Membrane
11. Hydrogen Ion + Sulfate + Adenosine triphosphate => Adenosine phosphosulfate + Pyrophosphate; enzyme: sulfate adenylyltransferase (cysD, cysN); EC 2.7.7.4
12. Adenosine phosphosulfate + Adenosine triphosphate => Adenosine diphosphate + Hydrogen Ion + Phosphoadenosine phosphosulfate; enzyme: adenylylsulfate kinase (cysC); EC 2.7.1.25
13. Water + Phosphoadenosine phosphosulfate <=> Adenosine phosphosulfate + Phosphate; enzyme: 3'(2'),5'-bisphosphate nucleotidase cysQ (cysQ); EC 3.1.3.7
14. reduced thioredoxin + Phosphoadenosine phosphosulfate => Sulfite + oxidized thioredoxin + Hydrogen Ion + Adenosine 3',5'-diphosphate; enzyme: 3'-phospho-adenylylsulfate reductase (cysH); EC 1.8.4.8
15. Cyanide + Thiosulfate => Thiocyanate + Sulfite + Hydrogen Ion; enzyme: thiosulfate sulfurtransferase (ygaP, sseA, glpE, pspE); EC 2.8.1.1

Linked pathways:
Glycolysis and Pyruvate Dehydrogenase (SMP0000807)

Proteins:
Taurine import ATP-binding protein TauB (tauB, Q47538); Alpha-ketoglutarate-dependent taurine dioxygenase (tauD, P37610); Sulfite reductase [NADPH] flavoprotein alpha-component (cysJ, P38038); Cysteine synthase B (cysM, P16703); Sulfate/thiosulfate import ATP-binding protein cysA (cysA, P16676); Phosphoadenosine phosphosulfate reductase (cysH, P17854); Sulfite reductase [NADPH] hemoprotein beta-component (cysI, P17846); Thiosulfate sulfurtransferase glpE (glpE, P0A6V5); Aliphatic sulfonates import ATP-binding protein SsuB (ssuB, P0AAI1); Sulfate adenylyltransferase subunit 2 (cysD, P21156); Taurine-binding periplasmic protein (tauA, Q47537); Thiosulfate sulfurtransferase PspE (pspE, P23857); Cysteine synthase A (cysK, P0ABK5); Putative aliphatic sulfonates transport permease protein ssuC (ssuC, P75851); Sulfate transport system permease protein cysW (cysW, P0AEB0); Tryptophanase (tnaA, P0A853); Taurine transport system permease protein tauC (tauC, Q47539); Sulfate-binding protein (sbp, P0AG78); Putative aliphatic sulfonates-binding protein (ssuA, P75853); Cystathionine beta-lyase metC (metC, P06721); Sulfate transport system permease protein cysT (cysU, P16701); Alkanesulfonate monooxygenase (ssuD, P80645); Adenylyl-sulfate kinase (cysC, P0A6J1); 3-mercaptopyruvate sulfurtransferase (sseA, P31142); 3'(2'),5'-bisphosphate nucleotidase cysQ (cysQ, P22255); Inner membrane protein YgaP (ygaP, P55734); Protein malY (malY, P23256); Sulfate adenylyltransferase subunit 1 (cysN, P23845)

Metabolites:
1-butanesulfonate; 2-Aminoacrylic acid; 2-iminopropanoate; Acetic acid; Adenosine 3',5'-diphosphate; Adenosine diphosphate; Adenosine phosphosulfate; Adenosine triphosphate; Aminoacetaldehyde; Ammonium; Betaine aldehyde; Carbon dioxide; Cyanide; FMNH2; Flavin Mononucleotide; Hydrogen Ion; Hydrogen sulfide; L-Cysteine; NADP; NADPH; O-Acetylserine; Oxoglutaric acid; Oxygen; Phosphate; Phosphoadenosine phosphosulfate; Pyrophosphate; Pyruvic acid; Succinic acid; Sulfate; Sulfite; Taurine; Thiocyanate; Thiosulfate; Water; oxidized thioredoxin; reduced thioredoxin

References:
PMID 8117661, PMID 2185135, PMID 1316900, PMID 9278503, PMID 16738553, PMID 1332767, PMID 1729235, PMID 7493934, PMID 1856684, PMID 2005873, PMID 2670946, PMID 8808933, PMID 8955387

Pathway: Sulfur Metabolism (Butanesulfonate) (SMP0000940, PW000923)